Compound: D-Glucuronic acid
KEGG compound C16245

Properties
  Formula: C6H10O7
  Exact mass: 194.0427
  Mol weight: 194.14

Cross-references
  CAS: 6556-12-3
  PubChem: 47205553
  KNApSAcK: C00001123
  PDB-CCD: REL[PDBj]
  NIKKAJI: J82.112H
